# CHL2-BMP2 complex

Organism: Homo sapiens
Source: CORUM
Purification: molecular sieving
Reference: PMID 17483092

Subunits (2):
- BMP2 (bone morphogenetic protein 2): Bone morphogenetic protein 2
- CHRDL2 (chordin like 2): Chordin-like protein 2

Functions: ossification; cell surface receptor protein serine/threonine kinase signaling pathway; osteoclast differentiation
